Pathway figure: HER 2: Biology, Detection, and Clinical Implications
Paper: HER 2: Biology, Detection, and Clinical Implications. Carolina Gutierrez, et al. Arch Pathol Lab Med. ;135(1):55-62. PMC3242418, Figure 1
Automatic matches of the figure's words to Homo sapiens gene names (unchecked): AR, EGF, HRG, TGFA, TF

Caption: The HER network, recently described in systems biology terms, is a robust redundant network comprised of an input layer of 4 membrane (M) tyrosine kinase (TK) receptors (HER1/EGFR-HER4) and multiple ligands [e.g., EGF, TGFα, amphiregulin (AR), and heregulins (HRG)]; a signal core processing layer involving a series of phosphorylation (e.g., activation of the PI3K/AKT, RAS/MEK/MAPK, and STATs kinase cascades) that transmit signals from the receptor layer to the output layer; and an output layer of transcription and coregulator factors (TF, CoReg) that function in the nucleus (N) to alter expression of genes regulating tumor cell proliferation, survival, and other characteristics of the malignant phenotype (, ). Upon ligand binding, the receptors undergo conformational changes that allow their homo- and heterodimerization and transphosphorylation, following by the activation of a plethora of downstream signaling cascades. HER2, which is gene-amplified and/or overexpressed in 20% of breast cancers, does not have a ligand, but exists in an open conformation exposing its dimerization domain; it can be activated by hetrodimerization with other ligand-bound HER members or by homodimerization when it is overexpressed. HER3 lacks the TK activity (X). Several drugs have been developed to block the HER2 pathway, most aimed at the receptor level. The HER2 monoclonal antibody trastuzumab is FDA-approved in both the metastatic and the adjuvant settings and the dual HER1–HER2 small molecule TK inhibitor lapatinib is FDA-approved in metastatic HER2+ breast cancers.
